Tunable Light-Responsive Polyurethane-urea Elastomer Driven by Photochemical and Photothermal Coupling Mechanism
Tunable Light-Responsive Polyurethane-urea Elastomer Driven by Photochemical and Photothermal Coupling Mechanism. Lei Wu, et al. ACS Appl Mater Interfaces. 2024 Apr 17;16(15):19480-19495. PMC11040532, F1

(a) Synthesis pathway for azobenzene-containing poly(urethane urea) elastomer (PAzo); (b) schematic diagram of a light-driven PAzo actuator for putative hand-assisted application; (c) schematic diagram of the photochemical/photothermal effect (photoinduced expansion) for the PAzo elastomer.
